Signaling pathways downstream of adiponectin in cells of the cardiovascular system
Adiponectin Actions in the Cardiovascular System. Teresa A. Hopkins, et al. Cardiovasc Res. ;74(1):11-18. PMC1858678, Figure 2

Signaling pathways downstream of adiponectin in cells of the cardiovascular system. Adiponectin has anti-inflammatory effects due to suppression of NFκB signaling in monocytes/macrophages and also reduces the progression of atherosclerotic lesions through suppression of NFκB in endothelial cells. In addition, adiponectin signals through the AMPK pathway to reduce endothelial cell apoptosis and to promote nitric oxide production. In the heart, adiponectin activates AMPK and decreases the hypertrophic response through suppression of protein synthesis. COX2 activation by adiponectin decreases expression of TNFα in the heart. Finally, adiponectin acts in smooth muscle cells to prevent atherosclerotic proliferation and migration of smooth muscle cells.

Possible Homo sapiens genes, matched automatically to the figure's text: MAPK1, PRKAB2, ADIPOQ, NFKB2, PRKAG3, PRKAG1, PRKAB1, PRKAA2, TNF, NFKB1, PRKAG2, REL, RELB, MAPK3, PRKAA1, RELA, PDGFB
